MNXR160686: Photon absorption (420nm-440nm)

Reaction: 69 Excited beta-carotene [side 1] + 425 Excited chlorophyll A, Soret band (short wavelength) [side 1] + 6 Zeaxanthin (excited) [side 1] = 500 Photon (420nm-440nm) [side 2] + 69 all-trans-beta-carotene [side 1] + 6 all-trans-zeaxanthin [side 1] + 425 Chlorophyll a [side 1]
Not balanced or not checked. Transport between compartments.
Compounds:
- Excited beta-carotene (MNXM1092597; biggM:bcaro_exc)
- Excited chlorophyll A, Soret band (short wavelength) (MNXM1092696; biggM:chla_soret_exc)
- Zeaxanthin (excited) (MNXM1094436; biggM:zeax_exc)
- Photon (420nm-440nm) (MNXM1093983; biggM:photon430)
- all-trans-beta-carotene (MNXM1108250; chebi:17579), C40H56, charge 0, SMILES CC1=C(/C=C/C(C)=C/C=C/C(C)=C/C=C/C=C(C)/C=C/C=C(C)/C=C/C2=C(C)CCCC2(C)C)C(C)(C)CCC1
- all-trans-zeaxanthin (MNXM1364630; chebi:27547), C40H56O2, charge 0, SMILES CC1=C(/C=C/C(C)=C/C=C/C(C)=C/C=C/C=C(C)/C=C/C=C(C)/C=C/C2=C(C)C[C@@H](O)CC2(C)C)C(C)(C)C[C@H](O)C1
- Chlorophyll a (MNXM736583; biggM:cholphya)

The same reaction in each source database:
- BiGG PHOA430um (Photon absorption (420nm-440nm)): 0.85 Excited chlorophyll A, Soret band (short wavelength) [cytosol] + 0.138 Excited beta-carotene [cytosol] + 0.012 Zeaxanthin (excited) [cytosol] = 0.138 Beta-Carotene [cytosol] + 0.012 Zeaxanthin [cytosol] + 0.85 Chlorophyll a [cytosol] + Photon (420nm-440nm) [extracellular]
